MNXR195687: 2-deoxyuridine,2-oxoglutarate:oxygen oxidoreductase (1'-hydroxylating)

Reaction: uracil (MNXM1368456) + CO2 (MNXM13) + succinate (MNXM25) + 2-deoxy-D-ribono-1,4-lactone (MNXM4286) = 2-oxoglutarate (MNXM1368744) + 2'-deoxyuridine (MNXM492) + O2 (MNXM735438)
Mass and charge balanced.
Compounds:
- uracil (MNXM1368456; chebi:17568), C4H4N2O2, charge 0, SMILES O=C1C=CNC(=O)N1
- CO2 (MNXM13; chebi:16526), CO2, charge 0, SMILES O=C=O
- succinate (MNXM25; chebi:30031), C4H4O4, charge -2, SMILES O=C([O-])CCC(=O)[O-]
- 2-deoxy-D-ribono-1,4-lactone (MNXM4286; chebi:17281), C5H8O4, charge 0, SMILES O=C1C[C@H](O)[C@@H](CO)O1
- 2-oxoglutarate (MNXM1368744; chebi:16810), C5H4O5, charge -2, SMILES O=C([O-])CCC(=O)C(=O)[O-]
- 2'-deoxyuridine (MNXM492; chebi:16450), C9H12N2O5, charge 0, SMILES O=C1C=CN([C@H]2C[C@H](O)[C@@H](CO)O2)C(=O)N1
- O2 (MNXM735438; chebi:15379), O2, charge 0, SMILES O=O
EC numbers: 1.14.11.10 (pyrimidine-deoxynucleoside 1'-dioxygenase)

The same reaction in each source database:
- KEGG R02486 (2-deoxyuridine,2-oxoglutarate:oxygen oxidoreductase (1'-hydroxylating)): Deoxyuridine + 2-Oxoglutarate + Oxygen <=> Deoxyribonolactone + Uracil + Succinate + CO2
- MetaCyc 1.14.11.10-RXN: 2'-deoxyuridine + 2-oxoglutarate + dioxygen => 2-deoxyribonolactone + succinate + CO2 + uracil
- Rhea 23316: 2'-deoxyuridine + 2-oxoglutarate + O2 = 2-deoxy-D-ribono-1,4-lactone + uracil + succinate + CO2
